# aspartyl-tRNA synthetase
KEGG ortholog K22503
Symbol: DARS1
EC: 6.1.1.12

[Reactions catalysed]
tRNA(Asp) + L-Aspartate + ATP <=> L-Aspartyl-tRNA(Asp) + Diphosphate + AMP (R05577)

[Pathways]
Aminoacyl-tRNA biosynthesis (map00970)

[Diseases]
Hypomyelination with brainstem and spinal cord involvement and leg spasticity (H02433)

[Functional classification]
KEGG Orthology (KO) > Brite Hierarchies > Protein families: metabolism > Amino acid related enzymes
KEGG Orthology (KO) > Brite Hierarchies > Protein families: genetic information processing > Transfer RNA biogenesis
Enzymes > 6. Ligases > 6.1  Forming carbon-oxygen bonds > 6.1.1  Ligases forming aminoacyl-tRNA and related compounds > 6.1.1.12  aspartate---tRNA ligase
Amino acid related enzymes > Aminoacyl-tRNA synthetase > Class II (A)
Transfer RNA biogenesis > Eukaryotic type > Aminoacyl-tRNA synthetases (AARSs) > Multi-aminoacyl-tRNA synthetase complex (MSC)
Aminoacyl-tRNA synthetases [br01613.html] > Aminoacyl-tRNA synthetases in prokaryotes and eukaryotes

[Genes in model organisms]
Homo sapiens (human): DARS1
Mus musculus (house mouse): Dars1
Drosophila melanogaster (fruit fly): AspRS
Caenorhabditis elegans (nematode): dars-1
Saccharomyces cerevisiae (budding yeast): DPS1
Arabidopsis thaliana (thale cress): AT4G26870, AT4G31180
Rattus norvegicus (rat): Dars1
Danio rerio (zebrafish): dars1
Schizosaccharomyces pombe (fission yeast): drs1
Oryza sativa japonica (Japanese rice): 4328255, 4330354

[Cross-references]
COG: COG0017
GO: 0004815

[References]
Mirande M and Waller JP. Molecular cloning and primary structure of cDNA encoding the catalytic domain of rat liver aspartyl-tRNA synthetase. J Biol Chem 264:842-7 (1989) PMID:2642907
